The redefinition of Helicobacter pylori lipopolysaccharide O-antigen and core-oligosaccharide domains
The redefinition of Helicobacter pylori lipopolysaccharide O-antigen and core-oligosaccharide domains. Hong Li, et al. PLoS Pathog. 2017 Mar;13(3):e1006280. PMC5371381, F5

H. pylori LPS biosynthesis follows a novel Wzk-dependent pathway []. The assembly of the very long O-antigen occurs in the cytoplasm and is initiated by WecA [] transferring the GlcNAc residue of the Trio onto the UndPP carrier. Successive glycosyltransferases are recruited to complete the synthesis of the whole O-antigen encompassing the conserved Trio and variable glucan, heptan and Lewis antigens. After assembly in the cytoplasm, the UndPP-linked O-antigen is translocated by flippase Wzk to the periplasm []. Also assembled in the cytoplasm, the de novo synthesized core-lipid A is flipped by flippase MsbA to the periplasm []. After constitutive modifications through dephosphorylation and deacylation [], the modified core-lipid A is ligated with O-antigen by the ligase WaaL [], and the Hep III residue is the attachment site.
